Organism: Pseudomonas aeruginosa PAO1
Location: Unknown
General function: transposition, DNA-mediated
Specific function: transposase activity, DNA binding

Protein: conserved hypothetical protein (PA0983)